Pathway figure: Mammalian autophagy: core molecular machinery and signaling regulation
Paper: Mammalian autophagy: core molecular machinery and signaling regulation. Zhifen Yang, et al. Curr Opin Cell Biol. ;22(2):124-131. PMC2854249, F1
Automatic matches of the figure's words to Homo sapiens gene names (unchecked): AMBRA1, ULK1, UVRAG, VMP1, TP53INP2
Automatic matches of the figure's words to Mus musculus gene names (unchecked): Ambra1, Ulk1, Uvrag, Vmp1

Caption: Mammalian autophagy proceeds through a series of steps, including initiation at the PAS (phagophore assembly site), elongation and expansion of the phagophore, closure and completion of the autophagosome, autophagosome maturation via docking and fusion with an endosome and/or lysosome, breakdown and degradation of the autophagosome inner membrane and cargo, and recycling of the resulting macromolecules. Regulatory components for autophagy induction include the ULK1 and ULK2 complexes that contain various Atg proteins (light blue box at left) that are required for autophagy. The association of mTORC1 with this complex and the activity of mTORC1 depend on the nutrient status. Under nutrient-rich conditions, mTORC1 is associated with the ULK1 and ULK2 complexes, and phosphorylates ULK1, ULK2, and mAtg13; upon inactivation of mTORC1 by nutrient starvation, mTORC1 disassociates, mAtg13, ULK1 and ULK2 are partially dephosphorylated, and activation of ULK1 and ULK2 promotes phosphosphorylation of FIP200. There are at least three class III PtdIns3K complexes (light red box at right), that are involved in autophagosome formation or clearance. The Atg14L (Atg14L-Beclin 1-hVps34-p150) and UVRAG (UVRAG-Beclin 1-hVps34-p150) complexes are required for autophagy, whereas the Rubicon complex (Rubicon-UVRAG-Beclin 1-hVps34-p150) negatively regulates autophagy. Ambra1 and Bif-1 are essential for induction of autophagy, through direct interaction with Beclin 1 and UVRAG, respectively, whereas Bcl-2 binds to Beclin 1 and disrupts the Beclin 1-associated hVps34 complex, thereby inhibiting autophagy.
